LDLR: innate immunity interactions
Curated in InnateDB. Organism: Homo sapiens.

LDLR interacts with CEBPD (physical association; LDLR dna). chromatin immunoprecipitation assay, keratinocyte, breast, PMID 21072181; chromatin immunoprecipitation array, keratinocyte, breast, PMID 21072181
ZFP41 interacts with LDLR (physical association). anti tag coimmunoprecipitation, epithelial cell, embryonic kidney cell line, PMID 26186194